Relations of Homo sapiens POLR1A in Comparative Toxicogenomics Database, through Pathway Commons
Pathway Commons computed the links between genes from records about chemicals. Many just mean that two genes share a chemical or a treatment in the cited papers.

POLR1A is affected by 17beta-estradiol [PMID 23019147, 31614463]; 4,4'-sulfonyldiphenol [PMID 31601247]; CGP 52608 [PMID 28238834]; FR900359 [PMID 37730182]; all-trans-retinoic acid [PMID 33167477]; benzo[a]pyrene [PMID 27901495]; benzo[e]pyrene [PMID 30157460]; bisphenol A [PMID 25181051, 31601247, 33670352]; cadmium atom [PMID 35301059]; caffeine [PMID 35688186]; cisplatin [PMID 27594783]; copper(II) sulfate [PMID 19549813]; dicrotophos [PMID 28302478]; dioxygen [PMID 26516004]; doxorubicin [PMID 29803840]; fipronil [PMID 28991164]; fulvestrant [PMID 31601247]; ivermectin [PMID 32959892]; methapyrilene [PMID 30157460]; ozone [PMID 35430440]; ribonucleotide; sodium arsenite [PMID 34032870]; valproic acid [PMID 25979313].
POLR1A is in a complex with RORA.